# YrdX regulon

Organism: Variovorax paradoxus S110
Source: RegPrecise 3
Regulator type: Transcription factor
Size: 7 genes in 1 operons
Method: comparative genomics reconstruction; positions are relative to the first gene's start codon

Regulated operons:
Operon PF02635-COG388-COG2516-COG3153-COG2144-Vapar_0557-COG2072 (TrkA)
  Sites: GTTGATCG-(5)-ATTGATTG at -343 (score 6.8); GTTGATCG-(5)-ATTGATCG at -242 (score 7.1); ATTGATCG-(3)-ATTGATCG at -111 (score 7.2); CTGGCACA-(3)-CCTGCAAA at -74 (score 4.9)
  PF02635 (Vapar_0562): probable GTP cyclohydrolase II/ATPase/Sulphur relay, DsrE/F-like protein
  COG388 (Vapar_0561): Nitrilase/cyanide hydratase and apolipoprotein N-acyltransferase (EC 3.5.5.7)
  COG2516 (Vapar_0560): Biotin synthase-related radical SAM domain protein
  COG3153 (Vapar_0559): GCN5-related N-acetyltransferase
  COG2144 (Vapar_0558): AIR synthase related protein/Selenophosphate synthetase-related
  Vapar_0557: hypothetical protein
  COG2072 (TrkA) (Vapar_0556): FAD dependent oxidoreductase

Regulator family: GntR/MocR
Regulator locus tag: Vapar_0563
Regulog: YrdX - Comamonadaceae
